# Bifunctional (p)ppGpp synthase/hydrolase SpoT (spoT, UniProt P0AG24)

Organism: Escherichia coli K-12
Cofactors: Manganese
EC: 2.7.6.5; 3.1.7.2

## Function
Involved in catalytic activity. In eubacteria ppGpp (guanosine 3'-diphosphate 5-' diphosphate) is a mediator of the stringent response that coordinates a variety of cellular activities in response to changes in nutritional abundance. This enzyme catalyzes both the synthesis and degradation of ppGpp. The second messengers ppGpp and c-di-GMP together control biofilm formation in response to translational stress; ppGpp represses biofilm formation while c- di-GMP induces it.

## Reactions it takes part in
bifunctional (p)ppGpp synthetase II/ guanosine-3',5'-bis pyrophosphate 3'-pyrophosphohydrolase => Bifunctional (p)ppGpp synthase/hydrolase SpoT